Protein: PPP1R14B (protein phosphatase 1 regulatory inhibitor subunit 14B)
Species: Homo sapiens
Database: PhosphoSitePlus regulatory sites
Protein type: Inhibitor; Protein phosphatase, regulatory subunit
UniProt: Q96C90

Modified sites with a known effect (1):
- T57 phosphorylation: VRRQGKVtVKYDRKE | domain PP1_inhibitor | function: activity, induced; activity, inhibited | process: cell motility, altered | note: inhibition of MLCP activity, activates contractile response in arterial smooth muscle; required for full inhibition of PP1CA in vitro. | PMID 10606530; 12144526
